MNXR169241: reaction in the MetaNetX namespace

Reaction: 1-(9S,13S-12-oxo-10,15Z-phytodienoyl)-2-(7Z,10Z,13Z)-hexadecatrienoyl-3-O-(beta-D-galactosyl)-sn-glycerol (MNXM163077) + H2O (WATER) = 2-(7Z,10Z,13Z)-hexadecatrienoyl-3-O-(beta-D-galactosyl)-sn-glycerol (MNXM163142) + H(+) (MNXM1) + (9S,13S,15Z)-12-oxophyto-10,15-dienoate (MNXM729361)
Mass and charge balanced.
Compounds:
- 1-(9S,13S-12-oxo-10,15Z-phytodienoyl)-2-(7Z,10Z,13Z)-hexadecatrienoyl-3-O-(beta-D-galactosyl)-sn-glycerol (MNXM163077; chebi:90577), C43H68O11, charge 0, SMILES CC/C=C\C/C=C\C/C=C\CCCCCC(=O)O[C@H](COC(=O)CCCCCCC[C@H]1C=CC(=O)[C@H]1C/C=C\CC)CO[C@@H]1O[C@H](CO)[C@H](O)[C@H](O)[C@H]1O
- H2O (WATER; mnx:WATER), H2O, charge 0, SMILES [H]O[H]
- 2-(7Z,10Z,13Z)-hexadecatrienoyl-3-O-(beta-D-galactosyl)-sn-glycerol (MNXM163142; chebi:90578), C25H42O9, charge 0, SMILES CC/C=C\C/C=C\C/C=C\CCCCCC(=O)O[C@H](CO)CO[C@@H]1O[C@H](CO)[C@H](O)[C@H](O)[C@H]1O
- H(+) (MNXM1; mnx:PROTON), H, charge 1, SMILES [H+]
- (9S,13S,15Z)-12-oxophyto-10,15-dienoate (MNXM729361; chebi:57411), C18H27O3, charge -1, SMILES CC/C=C\C[C@@H]1C(=O)C=C[C@@H]1CCCCCCCC(=O)[O-]

The same reaction in each source database:
- Rhea 48552: 1-(9S,13S-12-oxo-10,15Z-phytodienoyl)-2-(7Z,10Z,13Z)-hexadecatrienoyl-3-O-(beta-D-galactosyl)-sn-glycerol + H2O = 2-(7Z,10Z,13Z)-hexadecatrienoyl-3-O-(beta-D-galactosyl)-sn-glycerol + (9S,13S,15Z)-12-oxophyto-10,15-dienoate + H(+)
